MNXR187215: reaction in the MetaNetX namespace

Reaction: alpha-D-cellobiose 6'-phosphate [side 1] + Protein-Histidines [side 1] = H(+) [side 1] + N(pros)-phospho-L-histidine residue [side 1] + alpha-cellobiose [side 2]
Mass and charge balanced. Transport between compartments.
Compounds:
- alpha-D-cellobiose 6'-phosphate (MNXM1107798; metacycM:CPD-16157), C12H21O14P, charge -2, SMILES O=P([O-])([O-])OC[C@H]1O[C@@H](O[C@H]2[C@H](O)[C@@H](O)[C@@H](O)O[C@@H]2CO)[C@H](O)[C@@H](O)[C@@H]1O
- Protein-Histidines (MNXM680853; seedM:cpd27934), C6H8N3O*2, charge 1, SMILES [*][NH2+][C@@H](CC1=CNC=N1)C([*])=O
- H(+) (MNXM1; mnx:PROTON), H, charge 1, SMILES [H+]
- N(pros)-phospho-L-histidine residue (MNXM726468; chebi:64837), C6H6N3O4P*2, charge -2, SMILES [*]N[C@@H](CC1=CN=CN1P(=O)([O-])[O-])C([*])=O
- alpha-cellobiose (MNXM726889; chebi:28676), C12H22O11, charge 0, SMILES OC[C@H]1O[C@@H](O[C@H]2[C@H](O)[C@@H](O)[C@@H](O)O[C@@H]2CO)[C@H](O)[C@@H](O)[C@@H]1O

The same reaction in each source database:
- ModelSEED rxn47010: alpha-Cellobiose [outside] + PTSH-PHOSPHORYLATED [inside] = Protein-Histidines [inside] + 6-phospho-beta-D-glucosyl-(1,4)-alpha-D-glucose [inside]
